deoxyinosine
Mus musculus, Comparative Toxicogenomics Database, MeSH C012271

Effects on cell and tissue processes:
- [Diquat affects ribonucleoside metabolic process] which results in decreased abundance of deoxyinosine, in Kidney (PMID 36851058)
